Pathway figure: The pathway of metabolic shift regulatory system of yeast Saccharomyces cerevisiae in Fig
Paper: Quantitative inference of dynamic regulatory pathways via microarray data. Wen-Chieh Chang, et al. BMC Bioinformatics. 2005;6:44-44. PMC555938, F8
Automatic matches of the figure's words to Homo sapiens gene names (unchecked): HSF1, ENO2, TPI1, IYD, FBP1, PGM2

Caption: The pathway of metabolic shift regulatory system of yeast Saccharomyces cerevisiae in Fig. 6 is repeated as independent validation by randomly reshuffling the time order of microarray experiment but with the same choices of target and regulatory genes. Obviously, the proposed pathway in Fig. 6 is destroyed by the reshuffling of experimental data. The related genes are represented as ovals with different colors of light blue (fermentation), light yellow (gluconeogenesis), and gray (other relevant genes not as target genes). There are three types of lines with colors of red (activation), blue (repression), and black. In addition to the black line representing the signal pipes from genes, the red lines are shown depending on the degree of activation whilst the blue lines are shown depending on the degree of repression. The black square symbol attached on the lines is the bifurcate node from the same signal source. And the circle symbol attached on the lines is the collecting nodes from different signal sources. The colored degree bar between activation and repression is also shown in the bottom of the figure.
